Curated chemical-gene interactions, Comparative Toxicogenomics Database
Organism: Caenorhabditis elegans

The compound results in decreased expression of mRNA:
- vit-3, vit-6 (PMID 35373417)

The compound affects the localization of protein:
- daf-16 (PMID 35373417)

The compound results in increased expression of mRNA:
- hsp-16.2 (PMID 35373417)

The compound results in increased expression of protein:
- hsp-16.2 (PMID 35373417)

Compound: Genistein (MeSH D019833)
